# Type II collagenopathies
KEGG disease H00520
Category: Congenital malformation

Type II collagenopathies are a spectrum of phenotypes which affect the skeletal and visual systems. The severity ranges from perinatal lethality (achondrogenesis II) to the milder conditions caused by reduced collagen content in cartilage (Kniest dysplasia).

Genes:
  COL2A1 (collagen type II alpha 1 chain)

Pathways:
  PI3K-Akt signaling pathway (hsa04151)
  Focal adhesion (hsa04510)
  ECM-receptor interaction (hsa04512)

Networks:
  Integrin signaling (nt06548)

Subgroups:
  Platyspondylic lethal skeletal dysplasia, Torrance type (PLSDT)
  Achondrogenesis type II
  Legg-Calve-Perthes disease
  Osteoarthritis with mild chondrodysplasia
  Kniest dysplasia
  Czech dysplasia
  Spondyloepiphyseal dysplasia congenita
  Spondyloperipheral dysplasia (SPD)
  Vitreoretinopathy with phalangeal epiphyseal dysplasia (VPED)

Classification:
  Human diseases in ICD-11 classification > 20 Developmental anomalies > Multiple developmental anomalies or syndromes > LD24  Syndromes with skeletal anomalies as a major feature
  Pathway-based classification of diseases > Cellular process > nt06548  Integrin signaling

Cross-references:
  ICD-11: LD24
  MeSH: C563627
  OMIM: 151210 271700 619248

References:
  Reginato AM and Olsen BR. The role of structural genes in the pathogenesis of osteoarthritic disorders. Arthritis Res 4:337-45 (2002) doi:10.1186/ar595
  Francomano CA et al. Bone dysplasias in man: molecular insights. Curr Opin Genet Dev 6:301-8 (1996) PMID:8791509
  Kannu P et al. Clinical phenotypes associated with type II collagen mutations. J Paediatr Child Health 48:E38-43 (2012) doi:10.1111/j.1440-1754.2010.01979.x
  Zankl A et al. Dominant negative mutations in the C-propeptide of COL2A1 cause platyspondylic lethal skeletal dysplasia, torrance type, and define a novel subfamily within the type 2 collagenopathies. Am J Med Genet A 133A:61-7 (2005) PMID:15643621 [PLSDT]
  Zankl A et al. Spondyloperipheral dysplasia is caused by truncating mutations in the C-propeptide of COL2A1. Am J Med Genet A 129A:144-8 (2004) PMID:15316962 [SPD]
  Richards AJ et al. Vitreoretinopathy with phalangeal epiphyseal dysplasia, a type II collagenopathy resulting from a novel mutation in the C-propeptide region of the molecule. J Med Genet 39:661-5 (2002) PMID:12205109 [VPED]
